Schematic description of the OTA biosynthetic pathway according to  and herein obtained results, resuming the functional role of AcOTAbZIP, AcOTApks, AcOTAnrps, and AcOTAhal
Functional Role of Aspergillus carbonarius AcOTAbZIP Gene, a bZIP Transcription Factor within the OTA Gene Cluster. Donato Gerin, et al. Toxins (Basel). 2021 Feb;13(2):111. PMC7913050, F5

Schematic description of the OTA biosynthetic pathway according to [] and herein obtained results, resuming the functional role of AcOTAbZIP, AcOTApks, AcOTAnrps, and AcOTAhal. Dashed arrows represent the hypothesized enzymatic steps.
